Reduced, Spawning behavior leads to Reduced, Ability to attract spawning mates
Key event relationship 673, AOP-Wiki
Upstream event: Reduced, Spawning behavior
Downstream event: Reduced, Ability to attract spawning mates

Part of:
- Cyclooxygenase inhibition leading to reproductive dysfunction via inhibition of female spawning behavior (AOP 100)